Curated chemical-gene interactions, Comparative Toxicogenomics Database
Organism: organism not stated

Interactions in context:
- the compound inhibits the reaction [TNF protein results in increased activity of CASP3 protein] (PMID 9441900)

Effects on cell and tissue processes:
- the compound inhibits the reaction [TNF protein results in increased apoptotic DNA fragmentation], in Human Umbilical Vein Endothelial Cells (PMID 9441900)
- the compound inhibits the reaction [TNF protein results in increased apoptotic process], in Human Umbilical Vein Endothelial Cells (PMID 9441900)

Compound: 1-(N-(3-ammoniopropyl)-N-(n-propyl)amino)diazen-1-ium-1,2-diolate (MeSH C111679)
